Activating Akt1 mutations alter DNA double strand break repair and radiosensitivity
Activating Akt1 mutations alter DNA double strand break repair and radiosensitivity. S. Oeck, et al. Sci Rep. 2017;7:42700. PMC5314324, F5

Autophosphorylated active DNA-PKcs phosphorylates Akt1 at S473 at the DNA damage site. Activated Akt1 is now able to stabilize nearby D-NHEJ complexes via phosphorylation of UBE2S at its T152 leading to an enhanced association of UBE2S with Ku70 and the repair complex. At a later stage of the repair Akt1 might introduce the dissociation of the D-NHEJ complex by phosphorylation of XLF at its phosphorylation site T181. The phosphorylation of XLF triggers the dissociation of XLF from the DNA ligase IV/XRCC4 complex as a final step of the DSB repair. Furthermore, Akt1 functions as a switch upon genotoxic stress between cell cycle arrest/survival or apoptosis.

Possible Homo sapiens genes, matched automatically to the figure's text: CS, PTMA, UBE2S, AKT1
